glycine betaine biosynthesis III (plants)

Organisms with evidence: Arabidopsis thaliana, Spinacia oleracea
Source: PlantCyc 17.0

Reactions in order:
1. choline + dioxygen + 2 reduced ferredoxin [iron-sulfur] cluster + 2 H+ => betaine aldehyde hydrate + H2O + 2 oxidized ferredoxin [iron-sulfur] cluster (EC 1.14.15.7; RXN1F-357)
   enzyme: choline monooxygenase [Spinacia oleracea], gene not recorded; evidence: PMID 12228495, 9096415, 12192001, 12192002. Note: The spinach choline monooxygenase (CMO) is a novel monooxygenase for being soluble and insensitive to CO. The enzyme is a Rieske-type iron-sulfur protein. It was first reported as a homo-dimer and was later speculated to be a homo-trimer. In any cases, it was clearly demonstrated that the protein contains a single type of subunit. Each subunit contains one [2Fe-2S] cluster. The spinach CMO was expressed in E.coli and appeared to be functional: betaine accumulation was induced under salt stress. When expressed in Arabidopsis, betaine accumulation was only slightly increased. However, applying choline further increased betaine accumulation suggesting that the low level betaine biosynthesis in transgenic Arabidopsis might due to low choline supply in the chloroplast of Arabidopsis cells.
2. betaine aldehyde hydrate <=> betaine aldehyde + H2O (RXN-6268; spontaneous)
3. betaine aldehyde + NAD+ + H2O <=> 2 H+ + glycine betaine + NADH (EC 1.2.1.8; BADH-RXN)
   enzyme: betaine aldehyde dehydrogenase [Spinacia oleracea], encoded by G-2302; evidence: PMID 3377756, 2712575, 2320587. Note: There are two isozymes of betaine aldehyde dehydrogenase (BADH) in spinach, the cytosolic and the chloroplastic BADH. The chloroplast BADH is the major isozyme. It is encoded by a single nuclear gene which has two alleles across spinach collections. The isozyme may thus exist as a homo-dimer or a hetero-dimer. The two forms could not be distinguished by molecular weight, however they differ by electronic charge. The expression of the chloroplast BADH is induced by salt stress.
   enzyme: betaine aldehyde dehydrogenase [Hordeum vulgare], encoded by BADH. Note: A cDNA clone was isolated from Hordeum vulgare tissues. The cDNA was recombinantly expressed in transgenic tobacco. The cDNA encoded a protein with homology to betaine aldehyde dehyrogenase (BADH) enzymes. Expression studies showed an 8-fold increase in transcripts in leaves and a two fold increase in roots when grown under salt stress [PMID 7888620].
   enzyme: betaine aldehyde dehydrogenase [Arabidopsis thaliana], encoded by ALDH10A9 (AT3G48170); located in peroxisome; evidence: PMID 21053011. Note: ALDH10A9 encodes a protein that can function as a betaine aldehyde dehydrogenase and an aminoaldehyde dehydrogenase in vitro. The C-terminal amino acids of this protein direct GFP to the peroxisome suggesting that ALDH10A9 accumulates in this organelle. ALDH10A9 transcript levels rise in response to ABA, NaCl, chilling, methyl viologen, and dehydration stress. The enzyme can catalyze the formation of 3-aminopropanal in vitro, but there are still questions about whether Arabidopsis thaliana makes this protective compound under natural conditions. ALDH10A9 may be involved in oxidizing aminoaldehydes formed through polyamine metabolism. in planta.

Genes (3): G-2302, BADH, ALDH10A9

Identifier: PWY1F-353
Pathway class: Betaine Biosynthesis
Linked pathways: choline -> choline biosynthesis I
Expected taxonomic range: Viridiplantae
References: PMID 12228387, 12228495, 12192001, 11378169, 12841603, 10896953

Summary:
General background Glycine betaine (N,N,N-trimethylglycine) is a very efficient osmolyte found in a wide range of bacteria and plants, where it is accumulated at high cytoplasmic concentrations in response to osmotic stress, to act as an osmoprotectant. In addition to its osmoprotectant activity, glycine betaine is also a potent protectant against mutagenic compounds [PMID 12730887, 15802867] and radiation-induced damage [PMID 12841603]. Glycine betaine can either be taken up directly from the environment, or synthesized. A common biosynthesis pathway for glycine betaine is from choline, utilizing a two-step pathway with betaine aldehyde as intermediate. This pathway is conserved in bacteria and plants, but shows divergence in the enzymes involved. Gram-negative bacteria, Gram-positive bacteria and higher plants all use a betaine aldehyde dehydrogenase (EC 1.2.1.8) to catalyze the conversion of betaine aldehyde to glycine betaine. The choline-to-betaine aldehyde reaction, however, is divergent: Gram-negative bacteria such as E. coli, Pseudomonas aeruginosa, and Synorhizobium meliloti utilize a choline dehydrogenase (EC 1.1.99.1) (see glycine betaine biosynthesis I (Gram-negative bacteria)), Gram-positive bacteria, such as Bacillus subtilis, use an alcohol dehydrogenase (EC 1.1.1.1) (see glycine betaine biosynthesis II (Gram-positive bacteria)), while high plants use a choline monooxygenase (EC 1.14.15.7) (this pathway). Certain Gram-positive bacteria, such as Arthrobacter pascens and Arthrobacter globiformis, as well as the fungus Cylindrocarpon didymun, use yet another enzyme to catalyze this conversion: they use a soluble choline oxidase that catalyzes both steps (see choline degradation II). There exists at least one more variation for the synthesis of glycine betaine, which is found in several halotolerant bacteria. The pathway was found in Halorhodospira halochloris (previously known as Ectothiorhodospira halochloris) and several other organisms, which synthesize glycine betaine from glycine through a series of methylation reactions [PMID 10896953] (see glycine betaine biosynthesis IV (from glycine)). However, since methylation reactions are among the most energy-consuming processes in nature (the regeneration of one active methyl group of S-adenosylmethionine costs the cell 12 ATP equivalents), it is not surprising that this pathway is less common. About this pathway Glycine betain biosynthesis in plants differs from that in bacteria and animal. Plants convert choline to betaine aldehyde by the activity of choline monooxygenase, a Rieske type iron-sulfur-containing enzyme, whereas bacteria and animals catalyze this reaction utilizing either choline dehydrogenase or choline oxidase. The two enzymes of this pathway have been characterized in plants including spinach and sugar beet. Arabidopsis is generally considered a non-glycine betaine accumulating plant [PMID 12192001], yet data suggests the endogenous glycine betaine level can be induced by cold acclimation and water stress [PMID 11378169].
